Regulon: TrpR regulon
Species: Photobacterium profundum SS9
Database: RegPrecise 3
Biological process: Tryptophan biosynthesis
Effector: Tryptophan
Regulator family: TrpR
Regulator locus tag: PBPRA0642
Regulog: TrpR - Vibrionales
Regulator type: Transcription factor
Regulation mode: repressor
Size: 8 genes in 2 operons
Method: comparative genomics reconstruction; positions are relative to the first gene's start codon

Regulated operons:
Operon aroF2-trpE-trpD_a-trpD_b-trpC-trpB-trpA
  Site: CGAACTAGTTTACTAGTACG at -274 (score 6.3)
  aroF2 (PBPRA2485): 2-keto-3-deoxy-D-arabino-heptulosonate-7-phosphate synthase (EC 2.5.1.54)
  trpE (PBPRA2486): Anthranilate synthase, aminase component (EC 4.1.3.27)
  trpD_a (PBPRA2487): Anthranilate synthase, amidotransferase component (EC 4.1.3.27)
  trpD_b (PBPRA2488): Anthranilate phosphoribosyltransferase (EC 2.4.2.18)
  trpC (PBPRA2489): Indole-3-glycerol phosphate synthase (EC 4.1.1.48) / Phosphoribosylanthranilate isomerase (EC 5.3.1.24)
  trpB (PBPRA2490): Tryptophan synthase beta chain (EC 4.2.1.20)
  trpA (PBPRA2491): Tryptophan synthase alpha chain (EC 4.2.1.20)
Operon aroA
  Site: GGTACTAGCGAACTGATGCA at -71 (score 4.7)
  aroA (PBPRA2452): 5-Enolpyruvylshikimate-3-phosphate synthase (EC 2.5.1.19)
